Pathway figure: Pathways significantly affected by iRBC exposure in HMBECs(A) The endosomal signaling pathway was affected by co-incubation with ring stage iRBCs and shear stress (1
Paper: Distinct brain and lung endothelial miRNA/mRNA profiles after exposure to Plasmodium falciparum-infected red blood cells. Nahla Galal Metwally, et al. iScience. 2024 Nov 15;27(11). PMC11576406, F6
Text mining of the figure suggests these Homo sapiens genes: ARF6, SRC, LDLR, DAB2, RHOA, SMAD2, SMAD3, EPS15, EHD2, RAB35, AMPH, CAPZB, CDC42, RAB10, VPS45, SNX4, EEA1, EHD4, EHD3, SNX3, SNX12, VPS35, IST1, VTA1, CHMP7, STAM, VPS28, TSG101, VPS25, CHMP6, CHMP3, SNAR-E, SNX1, SNX5, CXCL1, CXCL6, CXCR1, CXCL8, CXCL2, OCLN, CXCL3, CXCR2, JAM2, CXCL9, CXCR3, ESAM, CXCL10, CDH5, CXCL11, CXCL13, CXCR5, PECAM1, CXCR4, CD99, CXCL12, CXCL16, CXCR6

Caption: Pathways significantly affected by iRBC exposure in HMBECs(A) The endosomal signaling pathway was affected by co-incubation with ring stage iRBCs and shear stress (1.5 dyne/cm2), as demonstrated by mRNA-sequencing.(B) The CXC subfamily signaling pathway was affected by co-incubation with ring stage iRBCs and shear stress 1.5 dyne/cm2, with six genes downregulated and one gene upregulated.(C) Co-incubation with ring stage iRBCs affected expression of genes encoding tight unction components in HBMECs, with most genes downregulated in HBMEC1.5+Rings compared with HBMEC1.5+RBCs
